Pathway figure: Glucose sensing pathway in B cells and glucose-stimulated insulin release
Paper: Factors Influencing Mitochondrial Function as a Key Mediator of Glucose-Induced Insulin Release: Highlighting Nicotinamide Nucleotide Transhydrogenase. Zahra Aghelan, et al. Int J Mol Cell Med. 2020 Spring;9(2):107-122. PMC7489113, F1

Caption: Glucose sensing pathway in β cells and glucose-stimulated insulin release. Glucose initially affects the cell-surface glucose sensing receptor (GSR) that produces a signal to initiate metabolism in mitochondria. Glucose then enters β cells by facilitated diffusion via D-glucose transporter 2 (GLUT2) and is metabolized to pyruvate. Pyruvate enters the TCA cycle either through oxidative decarboxylation to acetyl-CoA by pyruvate dehydrogenase (PDH) complex or through carboxylation to oxaloacetate by pyruvate carboxylase (PC). Elevation of ratio of ADP to ATP inhibits ATP-sensitive K+ (K+ATP ) channels and subsequently leads to depolarization of the plasma membrane that leads to opening of a voltage-dependent calcium channel in plasma membrane and calcium entry into the cell, and finally leading to exocytosis of insulin granules
